TGFRB2
Organism: Mus musculus

Ligands in cell-cell communication lists:
1. Cst3 (Cystatin-C): listed by Yuzwa 2016